References for The AIG1 Lipid Hydrolase (AIG1) Family (TC 9.B.203)
============================================================

Parsons, W.H., M.J. Kolar, S.S. Kamat, A.B. Iii, J.J. Hulce, E. Saez, B.B. Kahn, A. Saghatelian, and B.F. Cravatt. (2016). AIG1 and ADTRP are atypical integral membrane hydrolases that degrade bioactive FAHFAs. Nat Chem Biol 12: 367-372.